Reaction: Cadaverine <=> (-)-Sparteine
KEGG reaction R08419

Equation:
Cadaverine <=> (-)-Sparteine

Compounds:
Cadaverine (C01672, C5H14N2)
(-)-Sparteine (C10783, C15H26N2)

Substrate-product pairs:
Cadaverine / (-)-Sparteine (RC02193)

Pathways:
Tropane, piperidine and pyridine alkaloid biosynthesis (map00960)
Biosynthesis of secondary metabolites (map01110)

Comment:
multi-step reaction
incomplete reaction
